benzoyl chloride
organism not stated, Comparative Toxicogenomics Database, MeSH C013409

Benzoyl chloride analog results in decreased activity of protein:
- TYR (PMID 20476840)
